Curated chemical-gene interactions, Comparative Toxicogenomics Database
Organism: Homo sapiens

The compound analog results in decreased activity of protein:
- CYP1A2, CYP2C19, CYP2D6, CYP3A4 (PMID 15665498)

The compound analog results in increased activity of protein:
- CYP2C9 (PMID 15665498)

Interactions in context:
- the compound inhibits the reaction [Estradiol results in increased phosphorylation of and results in increased activity of NOS3 protein] (PMID 18296501)
- the compound inhibits the reaction [Resveratrol results in increased phosphorylation of and results in increased activity of NOS3 protein] (PMID 18296501)

Compound: Cyclodextrins (MeSH D003505)
